Deleted entry
EC 4.2.1.58
Class: Lyases > Carbon-oxygen lyases > Hydro-lyases

[Comment]
Deleted entry: crotonoyl-[acyl-carrier-protein] hydratase. The reaction described is covered by EC 4.2.1.59. (EC 4.2.1.58 created 1972, deleted 2012)
